Phenindione Action Pathway
Source: PathBank, through Pathway Commons. Organism: Homo sapiens.
Pathway Commons derived these pairs by rule from the database's reactions. Any PMIDs belong to those reactions, and may not test the pair.

Network:
Each of F13A1, F13B changes the state of FGA, FGB, FGG.
vitamin K epoxide is consumed under control of GGCX; VKORC1 [PMID 23928358, 29581108].
vitamin K epoxide is used to produce phylloquinone.
Each of GGCX, VKORC1 controls production of phylloquinone.
Found in complexes with one another: FGA, FGB, FGG [PMID 19296670].
Found in complexes with one another: F13A1, F13B [PMID 12524220, 14681455, 27363989].
Found in complexes with one another: F3, F7 [PMID 7662667, 12787023].
Found in complexes with one another: F8, F9.

Genes (11): F13A1, F13B, F3, F7, F8, F9, FGA, FGB, FGG, GGCX, VKORC1
Small molecules (2): phylloquinone; vitamin K epoxide